ERAP1 (endoplasmic reticulum aminopeptidase 1)
Signalling relations curated in SPIKE. Organism: Homo sapiens.

Interacts with: TNFRSF1A (Y2H) [PMID 12189246]